MNXR206079: reaction in the MetaNetX namespace

Reaction: D-glyceraldehyde 3-phosphate = methylglyoxal + phosphate
Mass and charge balanced.
Compounds:
- D-glyceraldehyde 3-phosphate (MNXM1372045; chebi:59776), C3H5O6P, charge -2, SMILES O=C[C@H](O)COP(=O)([O-])[O-]
- methylglyoxal (MNXM310; chebi:17158), C3H4O2, charge 0, SMILES CC(=O)C=O
- phosphate (MNXM9; chebi:43474), HO4P, charge -2, SMILES [H]OP(=O)([O-])[O-]

The same reaction in each source database:
- VMH MGSA2: Glyceraldehyde 3-phosphate => hydrogenphosphate + methylglyoxal
